Caption: Ubiquinone biosynthetic pathway. Each compound in the pathway is identified by a Roman numeral. Under anaerobic conditions, there are alternate hydroxylases for the three enzymes incorporating molecular oxygen (UbiB, UbiH, and UbiF). It should be noted that in compound (XXI), the chemical numbering system locates the prenyl side chain at the C-3 carbon; in compound (XXII) and subsequent intermediates, the prenyl side chain is assigned to C-2. Compounds (XXV), (XXVI), and (XXVII), are drawn in the quinol form. Some authors draw these structures in the quinone form. For other abbreviations see legend to . The chemical names for the intermediates of the pathway are as follows: (IV), chorismate; (XX), 4-hydroxybenzoate; (XXI), 3-octaprenyl-4-hydroxybenzoate; (XXII), 2-octaprenylphenol; (XXIII), 2-octaprenyl-6-hydroxyphenol; (XIV), 2-octaprenyl-6-methoxyphenol; (XXV), 2-octaprenyl-6-methoxy-1,4-benzoquinol; (XXVI), 2-octaprenyl-3-methyl-6 methoxy-1,4-benzoquinol; (XXVII), 2-octaprenyl-3-methyl-5-hydroxy-6-methoxy-1,4-benzoquinol; (XXVIII), ubiquinol; (I), Q, ubiquinone. The conversion of (XXVIII) to (I) is thought to be non-enzymatic.
Paper: Biosynthesis of Menaquinone (Vitamin K2) and Ubiquinone (Coenzyme Q). R. Meganathan, et al. EcoSal Plus. ;3(2):10.1128/ecosalplus.3.6.3.3. PMC4172378, F7
Pathway figure: Ubiquinone biosynthetic pathway
